MNXR110929: S-adenosyl-L-methionine:N,N-dimethylglycine N-methyltransferase

Reaction: S-adenosyl-L-homocysteine (MNXM1102167) + H(+) (MNXM1) + glycine betaine (MNXM289) = S-adenosyl-L-methionine (MNXM1363767) + N,N-dimethylglycine (MNXM464)
Mass and charge balanced.
Compounds:
- S-adenosyl-L-homocysteine (MNXM1102167; chebi:57856), C14H20N6O5S, charge 0, SMILES NC1=NC=NC2=C1N=CN2[C@@H]1O[C@H](CSCC[C@H]([NH3+])C(=O)[O-])[C@@H](O)[C@H]1O
- H(+) (MNXM1; mnx:PROTON), H, charge 1, SMILES [H+]
- glycine betaine (MNXM289; chebi:17750), C5H11NO2, charge 0, SMILES C[N+](C)(C)CC(=O)[O-]
- S-adenosyl-L-methionine (MNXM1363767; chebi:59789), C15H23N6O5S, charge 1, SMILES C[S+](CC[C@H]([NH3+])C(=O)[O-])C[C@H]1O[C@@H](N2C=NC3=C2N=CN=C3N)[C@H](O)[C@@H]1O
- N,N-dimethylglycine (MNXM464; chebi:58251), C4H9NO2, charge 0, SMILES C[NH+](C)CC(=O)[O-]
EC numbers: 2.1.1.-; 2.1.1.157 (sarcosine/dimethylglycine N-methyltransferase); 2.1.1.161 (dimethylglycine N-methyltransferase); 2.1.1.162 (glycine/sarcosine/dimethylglycine N-methyltransferase)

The same reaction in each source database:
- KEGG R07244 (S-adenosyl-L-methionine:N,N-dimethylglycine N-methyltransferase): S-Adenosyl-L-methionine + N,N-Dimethylglycine <=> S-Adenosyl-L-homocysteine + Betaine
- MetaCyc RXN-9680 (ApDMT; GSDMT; S-adenosyl-L-methionine:N,N-dimethylglycine N-methyltransferase; SDMT; glycine sarcosine dimethylglycine N-methyltransferase; sarcosine dimethylglycine N-methyltransferase; sarcosine-dimethylglycine methyltransferase): S-adenosyl-L-methionine + N,N-dimethylglycine => H+ + S-adenosyl-L-homocysteine + glycine betaine
- Rhea 10072: N,N-dimethylglycine + S-adenosyl-L-methionine = glycine betaine + S-adenosyl-L-homocysteine + H(+)
- ModelSEED rxn05011 (S-adenosyl-L-methionine:N,N-dimethylglycine N-methyltransferase; ApDMT; GSDMT; R07244; SDMT; dimethylglycine N-methyltransferase; glycine sarcosine dimethylglycine N-methyltransferase; sarcosine dimethylglycine N-methyltransferase; sarcosine-dimethylglycine methyltransferase): S-Adenosyl-L-methionine + Dimethylglycine = S-Adenosyl-homocysteine + H+ + BET
- VMH DMGLYMT: S-Adenosyl-L-methionine + N,N-dimethylglycine => h + S-Adenosyl-L-homocysteine + glycine betaine
